ESRRA, estrogen-related receptor alpha (Homo sapiens)
=====================================================

Lipid-related gene in the LIPID MAPS Proteome Database (LMP001124). Gene ID 2101. UniProt P11474.

Synonyms: ERR1; ERRa; ERRalpha; ESRL1; NR3B1
Map Location: 11q13
Summary: The protein encoded by this gene is a nuclear receptor that is closely related to the estrogen receptor. This protein acts as a site-specific transcription regulator and has been also shown to interact with estrogen and the transcripton factor TFIIB by direct protein-protein contact. The binding and regulatory activities of this protein have been demonstrated in the regulation of a variety of genes including lactoferrin, osteopontin, medium-chain acyl coenzyme A dehydrogenase (MCAD) and thyroid hormone receptor genes. A processed pseudogene of ESRRA is located on chromosome 13q12.1. Alternatively spliced transcript variants have been found for this gene. [provided by RefSeq, Sep 2013]
Function: Binds to an ERR-alpha response element (ERRE) containing a single consensus half-site, 5'-TNAAGGTCA-3'. Can bind to the medium-chain acyl coenzyme A dehydrogenase (MCAD) response element NRRE-1 and may act as an important regulator of MCAD promoter. Binds to the C1 region of the lactoferrin gene promoter. Requires dimerization and the coactivator, PGC-1A, for full activity. The ERRalpha/PGC1alpha complex is a regulator of energy metabolism. Induces the expression of PERM1 in the skeletal muscle. {ECO
Induction: Induced by PGC1alpha in a number of specific cell types including heart, kidney and muscle.
Ptm: Phosphorylation on Ser-19 enhances sumoylation on Lys-14 increasing repression of transcriptional activity. {ECO
Ptm: Reversibly acetylated. Acetylation by PCAF/KAT2 at Lys-129, Lys-138, Lys-160 and Lys-162 and PCAF/KAT2 decreases transcriptional activity probably by inhibiting DNA-binding activity; deacetylation involves SIRT1 and HDAC8 and increases DNA-binding.
Ptm: Sumoylated with SUMO2. Main site is Lys-14 which is enhanced by phosphorylation on Ser-19, cofactor activation, and by interaction with PIAS4. Sumoylation enhances repression of transcriptional activity, but has no effect on subcellular location nor on DNA binding. {ECO
Similarity: Belongs to the nuclear hormone receptor family. NR3 subfamily.
Similarity: Contains 1 nuclear receptor DNA-binding domain.
Subcellular Location: Nucleus {ECO
Subunit: Binds DNA as a monomer or a homodimer. Interacts (via the AF2 domain) with coactivator PPARGC1A (via the L3 motif); the interaction greatly enhances transriptional activity of genes involved in energy metabolism. Interacts with PIAS4; the interaction enhances sumoylation. {ECO
Reactome pathways: PPARA activates gene expression; Transcriptional activation of mitochondrial biogenesis
GO function: DNA binding (TAS); ligand-activated sequence-specific DNA binding RNA polymerase II transcription factor activity (TAS); protein domain specific binding (IPI); RNA polymerase II core promoter proximal region sequence-specific DNA binding (IEA); RNA polymerase II core promoter proximal region sequence-specific DNA binding transcription factor activity involved in negative regulation of transcription (IEA); RNA polymerase II core promoter proximal region sequence-specific DNA binding transcription factor activity involved in positive regulation of transcription (IEA); sequence-specific DNA binding (IDA); steroid binding (IEA); steroid hormone receptor activity (IEA); zinc ion binding (IEA)
GO process: cartilage development (IEA); gene expression (TAS); intracellular receptor signaling pathway (TAS); positive regulation of transcription from RNA polymerase II promoter (ISS); regulation of cell proliferation (IEA); regulation of osteoblast differentiation (IEA); regulation of osteoclast differentiation (IEA); regulation of transcription, DNA-templated (IMP); transcription initiation from RNA polymerase II promoter (TAS)
GO component: intercellular bridge (IDA); microtubule cytoskeleton (IDA); nucleolus (IDA); nucleoplasm (TAS); nucleus (IDA)
Domains: Nuclear hormone receptor, ligand-binding; Nuclear hormone receptor, ligand-binding, core; Oestrogen receptor/oestrogen-related receptor; Oestrogen-related receptor; Steroid hormone receptor; Zinc finger, NHR/GATA-type; Zinc finger, nuclear hormone receptor-type